# hsa-miR-1254

Organism: Homo sapiens
Source: miRTarBase
Content: experimentally tested microRNA to target interactions; genes are those of the organism named

Repressed targets with strong evidence (2):
- CCAR1 (cell division cycle and apoptosis regulator 1): Luciferase reporter assay, qRT-PCR, Western blot; PMID 27002217
- HDGF (heparin binding growth factor): Luciferase reporter assay, Western blotting, qRT-PCR (site CACUGU); PMID 33718512

Weak evidence from CLASH, PMID 23622248 (8):
- CES2 (carboxylesterase 2)
- KIAA1671 (KIAA1671)
- NECAP1 (NECAP endocytosis associated 1)
- PRR14L (proline rich 14 like)
- RBBP6 (RB binding protein 6, ubiquitin ligase)
- TELO2 (telomere maintenance 2)
- UBA1 (ubiquitin like modifier activating enzyme 1)
- UGGT1 (UDP-glucose glycoprotein glucosyltransferase 1)

Weak evidence from HITS-CLIP, PMID 19536157 (7):
- CPM (carboxypeptidase M)
- EHHADH (enoyl-CoA hydratase and 3-hydroxyacyl CoA dehydrogenase)
- PEX11A (peroxisomal biogenesis factor 11 alpha)
- DGCR6L (DiGeorge syndrome critical region gene 6 like)
- INKA2 (inka box actin regulator 2)
- NXPH3 (neurexophilin 3)
- SNX20 (sorting nexin 20)

Weak evidence from HITS-CLIP, PMID 23313552 (12):
ANKS4B, CHCHD4, EEIG2, FKBP14, LIMD1, PARD3, RFWD3, SCD, STX4, TBC1D13, TRIOBP, ZNF878

Weak evidence from HITS-CLIP, PMID 23824327 (16):
- ACAD8 (acyl-CoA dehydrogenase family member 8)
- CDC14B (cell division cycle 14B)
- CTNNBL1 (catenin beta like 1)
- FRMD8 (FERM domain containing 8)
- FUS (FUS DNA/RNA binding protein)
- HM13 (histocompatibility minor 13)
- IDE (insulin degrading enzyme)
- ISG20L2 (interferon stimulated exonuclease gene 20 like 2)
- MED28 (mediator complex subunit 28)
- OLR1 (oxidized low density lipoprotein receptor 1)
- PCLAF (PCNA clamp associated factor)
- PDE4C (phosphodiesterase 4C)
- SEC63 (SEC63 protein translocation regulator)
- SLC35E2A (solute carrier family 35 member E2A (pseudogene))
- TACR2 (tachykinin receptor 2)
- TNFRSF13B (TNF receptor superfamily member 13B)

Weak evidence from HITS-CLIP, PMID 24906430 (2):
- APBB2 (amyloid beta precursor protein binding family B member 2)
- ERBB2 (erb-b2 receptor tyrosine kinase 2)

Weak evidence from HITS-CLIP, PMID 27418678 (1):
- KLHL3 (kelch like family member 3)

Weak evidence from PAR-CLIP, PMID 20371350 (2):
ISCA1, SUPT16H

Weak evidence from PAR-CLIP, PMID 21572407 (5):
ARHGAP11A, LRIF1, GNL3, RNF20, UTP6

Weak evidence from PAR-CLIP, PMID 22012620 (2):
- CLPP (caseinolytic mitochondrial matrix peptidase proteolytic subunit)
- IL17REL (interleukin 17 receptor E like)

Weak evidence from PAR-CLIP, PMID 22100165 (3):
RAB6B SRSF7 ZNF646

Weak evidence from PAR-CLIP, PMID 22291592 (3):
- KCNJ6 (potassium inwardly rectifying channel subfamily J member 6)
- DNAJB13 (DnaJ heat shock protein family (Hsp40) member B13)
- KIF6 (kinesin family member 6)

Weak evidence from PAR-CLIP, PMID 23446348 (37):
- ABRAXAS1 (abraxas 1, BRCA1 A complex subunit)
- ANKRD62 (ankyrin repeat domain 62)
- ARK2N (arkadia (RNF111) N-terminal like PKA signaling regulator 2N)
- ATP5MC1 (ATP synthase membrane subunit c locus 1)
- BZW1 (basic leucine zipper and W2 domains 1)
- C15orf40 (chromosome 15 open reading frame 40)
- C2orf72 (chromosome 2 open reading frame 72)
- CALR (calreticulin)
- CD36 (CD36 molecule (CD36 blood group))
- CDCA7 (cell division cycle associated 7)
- CLK4 (CDC like kinase 4)
- CYP20A1 (cytochrome P450 family 20 subfamily A member 1)
- DARS2 (aspartyl-tRNA synthetase 2, mitochondrial)
- DSTYK (dual serine/threonine and tyrosine protein kinase)
- EIF3F (eukaryotic translation initiation factor 3 subunit F)
- FMC1 (formation of mitochondrial complex V assembly factor 1)
- KCNK6 (potassium two pore domain channel subfamily K member 6)
- LSM11 (LSM11, U7 small nuclear RNA associated)
- NDUFV3 (NADH:ubiquinone oxidoreductase subunit V3)
- NKAP (NFKB activating protein)
- NOM1 (nucleolar protein with MIF4G domain 1)
- NPFFR1 (neuropeptide FF receptor 1)
- NPR1 (natriuretic peptide receptor 1)
- NT5C2 (5'-nucleotidase, cytosolic II)
- NTMT1 (N-terminal Xaa-Pro-Lys N-methyltransferase 1)
- QRFPR (pyroglutamylated RFamide peptide receptor)
- RAB11FIP4 (RAB11 family interacting protein 4)
- RAB42 (RAB42, member RAS oncogene family)
- RNF222 (ring finger protein 222)
- RSL1D1 (ribosomal L1 domain containing 1)
- SLC35F6 (solute carrier family 35 member F6)
- ST13 (ST13 Hsp70 interacting protein)
- TMEM59 (transmembrane protein 59)
- YOD1 (YOD1 deubiquitinase)
- ZDHHC18 (zDHHC palmitoyltransferase 18)
- ZNF277 (zinc finger protein 277)
- ZNF865 (zinc finger protein 865)

Weak evidence from PAR-CLIP, PMID 23592263 (7):
ABHD5, GPR153, PANK2, PKM, POLR2D, SRGN, TMEM239

Weak evidence from PAR-CLIP, PMID 23708386 (1):
- ANKRD24 (ankyrin repeat domain 24)

Weak evidence from PAR-CLIP, PMID 24398324 (1):
- PHLDA3 (pleckstrin homology like domain family A member 3)

Weak evidence from PAR-CLIP, PMID 26701625 (9):
PHC2 IFNLR1 CLU CEBPB MAPK8IP3 GPS1 RPL28 MEF2D KLHL21

Weak evidence from PAR-CLIP, PMID 27292025 (15):
- ZNF512B (zinc finger protein 512B)
- ANKMY1 (ankyrin repeat and MYND domain containing 1)
- HECW2 (HECT, C2 and WW domain containing E3 ubiquitin protein ligase 2)
- TMEM65 (transmembrane protein 65)
- ALDH6A1 (aldehyde dehydrogenase 6 family member A1)
- RBM43 (RNA binding motif protein 43)
- THOC5 (THO complex subunit 5)
- TRAF1 (TNF receptor associated factor 1)
- PCYOX1 (prenylcysteine oxidase 1)
- HTR5A-AS1 (HTR5A antisense RNA 1)
- TRNP1 (TMF1 regulated nuclear protein 1)
- ARFGEF1 (ARF guanine nucleotide exchange factor 1)
- SLC10A6 (solute carrier family 10 member 6)
- GIPC1 (GIPC PDZ domain containing family member 1)
- ARL5A (ARF like GTPase 5A)
